Organism: Mus musculus

Ligands in cell-cell communication lists:
- Cd40lg (CD40 ligand): listed by Cain 2020, CellTalkDB, LIANA mouse consensus, OmniPath ligrecextra, Skelly 2018; inhibition; PMID 10352240, 14568940, 16429118

Receptor: Traf3
Protein name: TNF receptor-associated factor 3